Colchicine
Ovis aries, Comparative Toxicogenomics Database, MeSH D003078

Interactions in context:
- ABCB1 results in decreased susceptibility to Colchicine (PMID 20557448)
